Enzyme: 3',5'-cyclic-GMP phosphodiesterase
EC 3.1.4.35
Class: Hydrolases > Acting on ester bonds > Phosphoric-diester hydrolases
Systematic name: 3',5'-cyclic-GMP 5'-nucleotidohydrolase
Also called: guanosine cyclic 3',5'-phosphate phosphodiesterase; cyclic GMP phosphodiesterase; cyclic 3',5'-GMP phosphodiesterase; cyclic guanosine 3',5'-monophosphate phosphodiesterase; cyclic guanosine 3',5'-phosphate phosphodiesterase; cGMP phosphodiesterase; cGMP-PDE

[Reaction]
- guanosine 3',5'-cyclic phosphate + H2O = GMP

[Reactions in KEGG]
- 3',5'-Cyclic GMP + H2O <=> GMP (R01234)

[Substrates]
- guanosine 3',5'-cyclic phosphate; H2O

[Products]
- GMP

[Pathways]
- Purine metabolism (map00230)
- Metabolic pathways (map01100)

[Orthologs]
- rod cGMP-specific 3',5'-cyclic phosphodiesterase subunit alpha (PDE6A, K08718): human PDE6A
- rod cGMP-specific 3',5'-cyclic phosphodiesterase subunit beta (PDE6B, K13756): human PDE6B
- cone cGMP-specific 3',5'-cyclic phosphodiesterase subunit alpha' (PDE6C, K13757): human PDE6C
- cGMP-specific 3',5'-cyclic phosphodiesterase (PDE5, K13762): human PDE5A
- cGMP-specific 3',5'-cyclic phosphodiesterase, invertebrate (PDE6N, K13763)
- high affinity cGMP-specific 3',5'-cyclic phosphodiesterase 9 (PDE9, K13761): human PDE9A
- cAMP and cAMP-inhibited cGMP 3',5'-cyclic phosphodiesterase 10 (PDE10, K18438): human PDE10A
- dual 3',5'-cyclic-AMP and -GMP phosphodiesterase 11 (PDE11, K13298): human PDE11A

[History]
- EC 3.1.4.35 created 1976

[References]
- Marks F and Raab I. The second messenger system of mouse epidermis. IV. Cyclic AMP and cyclic GMP phosphodiesterase. Biochim Biophys Acta 334:368-377 (1974)
